MNXR113510: UDP-2-acetamido-3-amino-2,3-dideoxy-alpha-D-glucuronate:2-oxoglutarate aminotransferase

Reaction: UDP-2-acetamido-3-amino-2,3-dideoxy-alpha-D-glucuronate + 2-oxoglutarate = UDP-2-acetamido-2-deoxy-alpha-D-ribo-hex-3-uluronate + L-glutamate
Mass and charge balanced.
Compounds:
- UDP-2-acetamido-3-amino-2,3-dideoxy-alpha-D-glucuronate (MNXM1100297; chebi:62245), C17H24N4O17P2, charge -2, SMILES CC(=O)N[C@H]1[C@@H](OP(=O)([O-])OP(=O)([O-])OC[C@H]2O[C@@H](N3C=CC(=O)NC3=O)[C@H](O)[C@@H]2O)O[C@H](C(=O)[O-])[C@@H](O)[C@@H]1[NH3+]
- 2-oxoglutarate (MNXM1368744; chebi:16810), C5H4O5, charge -2, SMILES O=C([O-])CCC(=O)C(=O)[O-]
- UDP-2-acetamido-2-deoxy-alpha-D-ribo-hex-3-uluronate (MNXM1100299; chebi:62250), C17H20N3O18P2, charge -3, SMILES CC(=O)N[C@@H]1C(=O)[C@H](O)[C@@H](C(=O)[O-])O[C@@H]1OP(=O)([O-])OP(=O)([O-])OC[C@H]1O[C@@H](N2C=CC(=O)NC2=O)[C@H](O)[C@@H]1O
- L-glutamate (MNXM741173; chebi:29985), C5H8NO4, charge -1, SMILES [NH3+][C@@H](CCC(=O)[O-])C(=O)[O-]
EC numbers: 2.6.1.98 (UDP-2-acetamido-2-deoxy-ribo-hexuluronate aminotransferase)

The same reaction in each source database:
- KEGG R10141 (UDP-2-acetamido-3-amino-2,3-dideoxy-alpha-D-glucuronate:2-oxoglutarate aminotransferase): UDP-2-acetamido-2-deoxy-alpha-D-ribo-hex-3-uluronate + L-Glutamate <=> UDP-2-acetamido-3-amino-2,3-dideoxy-alpha-D-glucuronate + 2-Oxoglutarate
- MetaCyc RXN-13596: UDP-2-acetamido-3-amino-2,3-dideoxy-alpha-D-glucuronate + 2-oxoglutarate <=> UDP-2-acetamido-2-deoxy-alpha-D-ribo-hex-3-uluronate + L-glutamate
- Rhea 33583: UDP-2-acetamido-2-deoxy-alpha-D-ribo-hex-3-uluronate + L-glutamate = UDP-2-acetamido-3-amino-2,3-dideoxy-alpha-D-glucuronate + 2-oxoglutarate
- ModelSEED rxn40033 (UDP-2-acetamido-3-amino-2,3-dideoxy-alpha-D-glucuronate:2-oxoglutarate aminotransferase): L-Glutamate + UDP-2-acetamido-2-deoxy-alpha-D-ribo-hex-3-uluronate = 2-Oxoglutarate + UDP-2-acetamido-3-amino-2,3-dideoxy-alpha-D-glucuronate
